tralkoxydim
Homo sapiens, Comparative Toxicogenomics Database, MeSH C494054

Tralkoxydim results in decreased activity of protein:
- ABCB1 (PMID 37985955)
